Carbohydrate metabolism and ATP synthesis
Gene expression changes governing extreme dehydration tolerance in an Antarctic insect. Nicholas M. Teets, et al. Proc Natl Acad Sci U S A. 2012 Dec 11;109(50):20744-20749. PMC3528566, F2

Pathway diagrams illustrating up-regulation of autophagy-related genes (A) and down-regulation of carbohydrate metabolism and ATP synthesis (B). Green boxes indicate significant up-regulation, red boxes indicate significant down-regulation, and gray boxes indicate no significant change in expression. Gene abbreviations are provided in SI Methods. Only the results for the closest homolog to each D. melanogaster gene (determined by BLAST) are included. Consecutive arrows indicate steps where intermediate reactions are not pictured or the intermediate reactions are unknown.

Automatic matches of the figure's words to Homo sapiens gene names (unchecked): MTOR, ATG13, ATG7, CS, GAPDH
